# One Carbon Pool by Folate I (PW002468)

Organism: Saccharomyces cerevisiae S288C
Source: YMDB

## Proteins
Phosphoribosylaminoimidazole carboxylase (ADE2, YOR128C, P21264); Thymidylate synthase (TMP1, YOR074C, P06785); Bifunctional purine biosynthesis protein ADE17 (ADE17, YMR120C, P38009)

## Metabolites
5'-Phosphoribosyl-N-formylglycinamide; Glycine; Dihydrofolic acid; N10-Formyl-THF; Ammonia; L-Serine; Tetrahydrofolic acid; 5-Thymidylic acid; 5,10-Methenyltetrahydrofolic acid; dUMP; 5-Methyltetrahydrofolic acid; 5,10-Methylene-THF; N5-Formyl-THF; L-Methionine; Homocysteine; Glycineamideribotide; Formic acid; NADPH; NADP; 5,6,7,8-Tetrahydrofolic acid; 10-Formyltetrahydrofolic acid; L-Homocysteine; 5-Amino-1-(5-phospho-D-ribosyl)imidazole-4-carboxamide; N(2)-formyl-N(1)-(5-phospho-D-ribosyl)glycinamide; N(1)-(5-phospho-D-ribosyl)glycinamide; (6R)-5,10-methylenetetrahydrofolic acid; hydron; water; Acadesine; Folic acid; 5'-phosphoribosyl-a-N-formylglycineamidine; FAICAR; 4-Amino-4-deoxy-L-arabinose; UDP-4-Deoxy-4-formamido-beta-L-arabinose

## Reactions of these enzymes among the pathway's metabolites
1. 5'-phosphoribosyl-a-N-formylglycineamidine + Tetrahydrofolic acid => water + Glycineamideribotide + 5,10-Methenyltetrahydrofolic acid; enzyme: Phosphoribosylaminoimidazole carboxylase (ADE2)
2. Tetrahydrofolic acid + 5'-Phosphoribosyl-N-formylglycinamide => N10-Formyl-THF + Glycineamideribotide; enzyme: Phosphoribosylaminoimidazole carboxylase (ADE2)
3. Tetrahydrofolic acid + FAICAR => N10-Formyl-THF + 5-Amino-1-(5-phospho-D-ribosyl)imidazole-4-carboxamide; enzyme: Bifunctional purine biosynthesis protein ADE17 (ADE17)
4. Dihydrofolic acid + 5-Thymidylic acid => 5,10-Methylene-THF + dUMP; enzyme: Thymidylate synthase (TMP1)
5. dUMP + 5,10-Methylene-THF => 5-Thymidylic acid + Dihydrofolic acid; enzyme: Thymidylate synthase (TMP1)